Pathway figure: The metabolic pathway involved in the bioconversion of lignocellulosic material to bioethanol by Fusarium oxysporum
Paper: Fungal-mediated consolidated bioprocessing: the potential of Fusarium oxysporum for the lignocellulosic ethanol industry. Shahin S. Ali, et al. AMB Express. 2016;6:13. PMC4757592, F2
Text mining of the figure suggests these Homo sapiens genes: EXO1

Caption: The metabolic pathway involved in the bioconversion of lignocellulosic material to bioethanol by Fusarium oxysporum. Glu-6-P Glucose-6-Phosphate, Fru-6-P Fructose-6-Phosphate, Fru-1, 6BP fructose-1, 6-biphosphate, glyceraldehyde-3P glyceraldehyde-3-phosphate, Glu-1-P glucose-1-phosphate, Gal-1-P galactose-1-phosphate, Xylulose-5-P xylulose-5-phosphate
